Hexuronate transporter (exuT, b3093, UniProt P0AA78)

Organism: Escherichia coli K-12 MG1655
Location: Cell inner membrane; Multi-pass membrane protein
General function: Involved in transporter activity
Specific function: Aldohexuronate transport system

Metabolites:
D-Galacturonate; D-Glucuronic acid; Hydrogen ion

Gene Ontology:
Component: cell part; integral to membrane; intrinsic to membrane; membrane part
Function: transporter activity
Process: establishment of localization; transmembrane transport; transport

References:
PMID 9278503, PMID 15919996, PMID 16738553